Relations of Homo sapiens NR2C2 in Comparative Toxicogenomics Database, through Pathway Commons
This database curates links between chemicals and genes. Its gene-to-gene pairs are inferred by rule, often only because both genes are linked to the same chemical, so the cited papers may not show a direct effect.

NR2C2 has its expression controlled by NOG [PMID 27188386].
NR2C2 has its state changed by AQP7 [PMID 11972053, 32406909]; AQP9 [PMID 11972053, 19341753, 32406909]; AS3MT [PMID 28537708, 32406909]; CTSL [PMID 23968587, 32406909]; GSTO1 [PMID 16930657, 32406909]; PNP [PMID 12928150, 19248796, 32406909]; SLCO1B1 [PMID 16479312, 32406909].
NR2C2 is affected by 4-hydroxyphenyl retinamide [PMID 16570282]; FR900359 [PMID 37730182]; Zinc deficiency [PMID 18593933]; aristolochic acid A [PMID 33212167]; arsenite(3-) [PMID 32406909]; benzo[a]pyrene [PMID 27901495]; benzo[a]pyrene diol epoxide I [PMID 19150397]; caffeine [PMID 35688186]; copper(II) sulfate [PMID 19549813]; coumarin [PMID 35688186]; cyclosporin A [PMID 20106945, 25562108]; dexamethasone [PMID 19022236]; diazinon [PMID 22964155]; dicrotophos [PMID 28302478]; dorsomorphin [PMID 27188386]; geldanamycin [PMID 26705709]; genistein [PMID 16705744]; hydralazine [PMID 17183730]; methylmercury chloride [PMID 23179753, 26272509]; phenylmercury acetate [PMID 26272509, 27188386]; quercetin [PMID 35688186]; sunitinib [PMID 31533062]; thimerosal [PMID 27188386]; trichostatin A [PMID 26272509, 27188386]; urethane [PMID 28818685].
NR2C2 is affected by valproic acid [PMID 17183730, 25979313, 26272509, 27188386, 29154799]; vorinostat [PMID 27188386].
NR2C2 is in a complex with G3BP1.